MNXR152336: UDPglucose:trans-4-hydroxycinnamate 4-O-beta-D-glucosyltransferase

Reaction: UDP (MNXM1102128) + H(+) (MNXM1) + 4-O-(beta-D-glucosyl)-trans-4-coumarate (MNXM736075) = UDP-alpha-D-glucose (MNXM1364019) + (E)-4-coumarate (MNXM1370019)
Mass and charge balanced.
EC numbers: 2.4.1.126 (hydroxycinnamate 4-beta-glucosyltransferase)

The same reaction in each source database:
- KEGG R02951 (UDPglucose:trans-4-hydroxycinnamate 4-O-beta-D-glucosyltransferase): UDP-glucose + 4-Coumarate <=> UDP + 4-O-beta-D-Glucosyl-4-hydroxycinnamate
- MetaCyc 2.4.1.126-RXN: UDP-alpha-D-glucose + 4-coumarate => 4-O-beta-D-glucosyl-4-hydroxycinnamate + UDP + H+
- Rhea 21636: (E)-4-coumarate + UDP-alpha-D-glucose = 4-O-(beta-D-glucosyl)-trans-4-coumarate + UDP + H(+)
- ModelSEED rxn02117 (UDPglucose:trans-4-hydroxycinnamate 4-O-beta-D-glucosyltransferase; R02951; UDP-glucose-hydroxycinnamate glucosyltransferase; UDP-glucose:trans-4-hydroxycinnamate 4-O-beta-D-glucosyltransferase; hydroxycinnamate 4-beta-glucosyltransferase; hydroxycinnamoyl glucosyltransferase; uridine diphosphoglucose-hydroxycinnamate glucosyltransferase): UDP-glucose + 4-Coumarate = UDP + 4-O-beta-D-Glucosyl-4-hydroxycinnamate
- ModelSEED rxn17508 (UDP-glucose-hydroxycinnamate glucosyltransferase; 2.4.1.126-RXN.c; UDP-glucose:trans-4-hydroxycinnamate 4-O-beta-D-glucosyltransferase; hydroxycinnamate 4-beta-glucosyltransferase; hydroxycinnamoyl glucosyltransferase; uridine diphosphoglucose-hydroxycinnamate glucosyltransferase): 4-Coumarate + UDP-GLUCOSE = UDP + 4-O-beta-D-Glucosyl-4-hydroxycinnamate
